Glycerophospholipid metabolism in Methanococcus aeolicus (strain ATCC BAA-1280 / DSM 17508 / OCM 812 / Nankai-3)

Class: Membrane lipid metabolism

Member: Digeranylgeranylglyceryl phosphate synthase, gene Maeo_1040, UniProt A6UVU6, EC 2.5.1.42
  sn-3-O-(geranylgeranyl)glycerol 1-phosphate + (2E,6E,10E)-geranylgeranyl diphosphate = 2,3-bis-O-(geranylgeranyl)-sn-glycerol 1-phosphate + diphosphate [RHEA:18109]
  Cofactors: Mg(2+)
  Location: Cell membrane; Multi-pass membrane protein
  Function: Prenyltransferase that catalyzes the transfer of the geranylgeranyl moiety of geranylgeranyl diphosphate (GGPP) to the C2 hydroxyl of (S)-3-O-geranylgeranylglyceryl phosphate (GGGP). This reaction is the second ether-bond-formation step in the biosynthesis of archaeal membrane lipids.
  Evidence for the pathway: by sequence model
Member: Geranylgeranylglyceryl phosphate synthase, gene Maeo_1165, UniProt A6UW70, EC 2.5.1.41
  sn-glycerol 1-phosphate + (2E,6E,10E)-geranylgeranyl diphosphate = sn-3-O-(geranylgeranyl)glycerol 1-phosphate + diphosphate [RHEA:23404]
  Cofactors: Mg(2+)
  Location: Cytoplasm
  Evidence for the pathway: by sequence model
Member: Digeranylgeranylglycerophospholipid reductase, gene Maeo_1307, UniProt A6UWL1, EC 1.3.-.-
  a 2,3-bis-O-(geranylgeranyl)-sn-glycerol 1-phospholipid + 8 AH2 => a 2,3-bis-O-phytanyl-sn-glycerol 1-phospholipid + 8 A [RHEA:64376]
  2,3-bis-O-(geranylgeranyl)-sn-glycerol 1-phosphate + 8 AH2 => 2,3-bis-O-(phytanyl)-sn-glycerol 1-phosphate + 8 A [RHEA:64368]
  CDP-2,3-bis-O-(geranylgeranyl)-sn-glycerol + 8 AH2 => CDP-2,3-bis-O-(phytanyl)-sn-glycerol + 8 A [RHEA:84207]
  archaetidylserine + 8 AH2 => 2,3-bis-O-phytanyl-sn-glycero-3-phospho-L-serine + 8 A [RHEA:84215]
  Cofactors: FAD
  Function: Is involved in the reduction of 2,3-digeranylgeranylglycerophospholipids (unsaturated archaeols) into 2,3-diphytanylglycerophospholipids (saturated archaeols) in the biosynthesis of archaeal membrane lipids. Catalyzes the formation of archaetidic acid (2,3-di-O-phytanyl-sn-glyceryl phosphate) from 2,3-di-O-geranylgeranylglyceryl phosphate (DGGGP) via the hydrogenation of each double bond of the isoprenoid chains. Is also probably able to reduce double bonds of geranyl groups in CDP-2,3-bis-O-(geranylgeranyl)-sn-glycerol and archaetidylserine, thus acting at various stages in the biosynthesis of archaeal membrane lipids.
  Evidence for the pathway: by sequence model
Member: CDP-archaeol synthase, gene carS (Maeo_1211), UniProt A6UWB6, EC 2.7.7.67
  2,3-bis-O-(geranylgeranyl)-sn-glycerol 1-phosphate + CTP + H(+) = CDP-2,3-bis-O-(geranylgeranyl)-sn-glycerol + diphosphate [RHEA:25690]
  Cofactors: Mg(2+)
  Location: Cell membrane; Multi-pass membrane protein
  Function: Catalyzes the formation of CDP-2,3-bis-(O-geranylgeranyl)-sn-glycerol (CDP-archaeol) from 2,3-bis-(O-geranylgeranyl)-sn-glycerol 1-phosphate (DGGGP) and CTP. This reaction is the third ether-bond-formation step in the biosynthesis of archaeal membrane lipids.
  Evidence for the pathway: by sequence model
Member: Glycerol-1-phosphate dehydrogenase [NAD(P)+], gene egsA (Maeo_0518), UniProt A6UUD2, EC 1.1.1.261
  sn-glycerol 1-phosphate + NAD(+) = dihydroxyacetone phosphate + NADH + H(+) [RHEA:21412]
  sn-glycerol 1-phosphate + NADP(+) = dihydroxyacetone phosphate + NADPH + H(+) [RHEA:21416]
  Cofactors: Zn(2+)
  Location: Cytoplasm
  Evidence for the pathway: by sequence model
